MNXR100580: DMhcys-L

Reaction: L-homocysteine [side 1] = L-homocysteine [side 2]
Mass and charge balanced. Transport between compartments.
Compounds:
- L-homocysteine (MNXM123; chebi:58199), C4H9NO2S, charge 0, SMILES [NH3+][C@@H](CCS)C(=O)[O-]

The same reaction in each source database:
- BiGG DM_hcys__L_c (DMhcys-L): L-Homocysteine [model boundary] = L-Homocysteine [cytosol]
- BiGG EX_hcys__L_e (L-homocysteine exchange): L-Homocysteine [model boundary] = L-Homocysteine [extracellular]
- BiGG HCYSte (Homocysteine transport (extracellular)): L-Homocysteine [cytosol] = L-Homocysteine [extracellular]
- BiGG HCYStex (Homocysteine transport extracellular): L-Homocysteine [periplasm] = L-Homocysteine [extracellular]
- BiGG HCYSth (Homocysteine transport, chloropalst): L-Homocysteine [chloroplast] = L-Homocysteine [cytosol]
- BiGG HCYStm (Homocysteine transport, mitochondria): L-Homocysteine [mitochondrion] = L-Homocysteine [cytosol]
- ModelSEED rxn33393 (TR_met881_c_v; homocysteine transport; homocysteine transport, chloropalst): Homocysteine [inside] = Homocysteine [outside]
- ModelSEED rxn34156 (JM_Cre_711): Homocysteine [inside] = Homocysteine [outside]
- ModelSEED rxn34383 (homocysteine transport, chloropalst; R_HCYSth; homocysteine transport): Homocysteine [inside] = Homocysteine [outside]
- ModelSEED rxn34506 (homocysteine transport, mitochondria; R_HCYStm; homocysteine transport; homocysteine transport, chloropalst): Homocysteine [inside] = Homocysteine [outside]
- VMH HCYSte: L-homocysteine [extracellular] => L-homocysteine [cytosol]
